ADIPOQ (adiponectin, C1Q and collagen domain containing)
Homo sapiens, CollecTRI2

Regulator class: other regulator or complex
Content: signed links from curated resources and from text mining of abstracts (ExTRI2); counts in brackets are statements of an increase or a decrease

Repressed targets (1):
- NOX4 (NADPH oxidase 4): GOA
